Organism: Homo sapiens

Regulation collected from pathway and interaction resources:
IL22 (Interleukin-22) acts on [this complex] [CellChatDB, HPMR, ICELLNET; PMID 10875937, 11035029, 11564763, 58985]

Intercellular roles and location: cell surface, extracellular, plasma membrane, plasma membrane transmembrane, receptor, transmembrane

Target: IL10RB+IL22RA1
Identifier: complex of Q08334_Q8N6P7